Reaction: 422.905706192 12methedecACP c (MNXM1091594) + 6.67745851882 12-methyl-tridecanoyl-ACP (MNXM1091605) + 89.8421691623 13-methyl-tetra-decanoyl-ACP (MNXM1091611) + 185.451234318 14-methyl-hexa-decanoyl-ACP (MNXM1091620) + 17.5030352084 14-methyl-pentadecanoyl-ACP (MNXM1091621) + 79.7248077701 15-methyl-hexa-decanoyl-ACP (MNXM1091628) + 57.6689599352 16-methyl-hexa-decanoyl-ACP (MNXM1091633) + 10.7244030757 16-methyl-pentadecanoyl-ACP (MNXM1091634) + 36.2201537839 17-methyl-hexa-decanoyl-ACP (MNXM1091639) + 12.950222582 Hexadecanoyl-acp (MNXM1093143) + 44.7187373533 Octodecanoyl-ACP (MNXM1093476) + 33.5896398219 Veganoyl-ACP (MNXM1094431) + 2.02347227843 myristoyl-[acyl-carrier protein] (MNXM728548) = 1000 Average acyl ACP molecule (MNXM1092498)
Not balanced or not checked.

The same reaction in each source database:
- BiGG: Average acyl ACP molecule = 0.00202347227843 Myristoyl-ACP (n-C14:0ACP) + 0.422905706192 12methedecACP c + 0.00667745851882 12-methyl-tridecanoyl-ACP + 0.0898421691623 13-methyl-tetra-decanoyl-ACP + 0.185451234318 14-methyl-hexa-decanoyl-ACP + 0.0175030352084 14-methyl-pentadecanoyl-ACP + 0.0797248077701 15-methyl-hexa-decanoyl-ACP + 0.0576689599352 16-methyl-hexa-decanoyl-ACP + 0.0107244030757 16-methyl-pentadecanoyl-ACP + 0.0362201537839 17-methyl-hexa-decanoyl-ACP + 0.012950222582 Hexadecanoyl-acp + 0.0447187373533 Octodecanoyl-ACP + 0.0335896398219 Veganoyl-ACP

Names: AcACP formation (average)

Source identifiers: BiGG acACPF
MetaNetX MNXR163295
